EC 2.4.1.359: glucosylglycerol phosphorylase (configuration-retaining) (BRENDA)
Synonyms: 2-O-alpha-D-glucopyranosylglycerol:phosphate alpha-D-glucosyltransferase, 2-O-alpha-D-glucosylglycerol phosphorylase (retaining), GGoP, glucosylglycerol phosphorylase, GtfA, MaGGoP

Franceus, J.; Decuyper, L.; Dhooghe, M.; Desmet, T. Exploring the sequence diversity in glycoside hydrolase family 13_18 reveals a novel glucosylglycerol phosphorylase (2018), Appl. Microbiol. Biotechnol., 102, 3183-3191 .
Organisms: Marinobacter adhaerens, Marinobacter adhaerens DSM 23420, Marinobacter adhaerens HP15
Protein: gtfA (E4PMA5) (gtfA (E4PMA5): member of family GH13_18) [Marinobacter adhaerens, Marinobacter adhaerens DSM 23420]; gtfA (E4PMA5) [Marinobacter adhaerens HP15]
Natural substrates and products: 2-O-(alpha-D-glucopyranosyl)glycerol + phosphate <=> alpha-D-glucose 1-phosphate + glycerol [Marinobacter adhaerens, Marinobacter adhaerens DSM 23420, Marinobacter adhaerens HP15]
Substrates and products: alpha-D-glucose 1-phosphate + 1,2-propanediol <=> 2-O-(alpha-D-glucopyranosyl)propanediol + phosphate [Marinobacter adhaerens, Marinobacter adhaerens DSM 23420, Marinobacter adhaerens HP15]; alpha-D-glucose 1-phosphate + glycerol <=> 2-O-(alpha-D-glucopyranosyl)glycerol + phosphate [Marinobacter adhaerens, Marinobacter adhaerens DSM 23420, Marinobacter adhaerens HP15]; no transglucosylation activity with fructose, fructose 6-phosphate or glycerate as acceptors [Marinobacter adhaerens, Marinobacter adhaerens DSM 23420, Marinobacter adhaerens HP15]; the enzyme catalyses the reversible phosphorolysis of 2-O-alpha-D-glucosylglycerol with retention of the anomeric configuration. Homology modelling, docking and mutagenesis are performed to pinpoint particular acceptor site residues (Tyr194, Ala333, Gln336) involved in the binding of glycerol. In the phosphorolytic direction, the enzyme is active on glucosylglycerol but not on sucrose or glucosylglycerate. A variety of other acceptors are surveyed as well, but significant activity can only be observed using 1,2-propanediol. No transglucosylation activity is detected when fructose, fructose 6-phosphate, or glycerate are supplied as acceptor [Marinobacter adhaerens, Marinobacter adhaerens DSM 23420, Marinobacter adhaerens HP15]
KM: Michaelis-Menten kinetics [Marinobacter adhaerens]; 2.5 mM for alpha-D-glucose 1-phosphate (pH 6.5, 37°C) [Marinobacter adhaerens]; 2.5 mM for alpha-D-glucose 1-phosphate (recombinant enzyme, pH 6.5, 37°C) [Marinobacter adhaerens]; 3.9 mM for 2-O-(alpha-D-glucopyranosyl)glycerol (pH 6.5, 37°C) [Marinobacter adhaerens]; 3.9 mM for 2-O-(alpha-D-glucopyranosyl)glycerol (recombinant enzyme, pH 6.5, 37°C) [Marinobacter adhaerens]; 7 mM for glycerol (pH 6.5, 37°C) [Marinobacter adhaerens]; 7 mM for glycerol (recombinant enzyme, pH 6.5, 37°C) [Marinobacter adhaerens]; 10 mM for phosphate (pH 6.5, 37°C) [Marinobacter adhaerens]; 10 mM for 2-O-(alpha-D-glucopyranosyl)glycerol (recombinant enzyme, pH 6.5, 37°C) [Marinobacter adhaerens]
kcat: 3-6 s-1 for alpha-D-glucose 1-phosphate (pH 6.5, 37°C) [Marinobacter adhaerens]; 3-6 s-1 for alpha-D-glucose 1-phosphate (recombinant enzyme, pH 6.5, 37°C) [Marinobacter adhaerens]; 14 s-1 for phosphate (pH 6.5, 37°C) [Marinobacter adhaerens]; 14 s-1 for 2-O-(alpha-D-glucopyranosyl)glycerol (pH 6.5, 37°C) [Marinobacter adhaerens]; 14 s-1 for 2-O-(alpha-D-glucopyranosyl)glycerol (recombinant enzyme, pH 6.5, 37°C) [Marinobacter adhaerens]; 39 s-1 for glycerol (pH 6.5, 37°C) [Marinobacter adhaerens]; 39 s-1 for glycerol (recombinant enzyme, pH 6.5, 37°C) [Marinobacter adhaerens]
kcat/KM: 1.4 mM-1 s-1 for 2-O-(alpha-D-glucopyranosyl)glycerol (recombinant enzyme, pH 6.5, 37°C) [Marinobacter adhaerens]; 1.4 mM-1 s-1 for phosphate (pH 6.5, 37°C) [Marinobacter adhaerens]; 3.59 mM-1 s-1 for 2-O-(alpha-D-glucopyranosyl)glycerol (pH 6.5, 37°C) [Marinobacter adhaerens]; 3.6 mM-1 s-1 for 2-O-(alpha-D-glucopyranosyl)glycerol (recombinant enzyme, pH 6.5, 37°C) [Marinobacter adhaerens]; 5.57 mM-1 s-1 for glycerol (pH 6.5, 37°C) [Marinobacter adhaerens]; 5.6 mM-1 s-1 for glycerol (recombinant enzyme, pH 6.5, 37°C) [Marinobacter adhaerens]; 14.4 mM-1 s-1 for alpha-D-glucose 1-phosphate (recombinant enzyme, pH 6.5, 37°C) [Marinobacter adhaerens]; 14.4 mM-1 s-1 for alpha-D-glucose 1-phosphate (pH 6.5, 37°C) [Marinobacter adhaerens]
Specific activity: 12.7 µmol/min/mg (purified recombinant enzyme, pH 6.5, 37°C, phosphorolytic activity) [Marinobacter adhaerens]; 14.5 µmol/min/mg (pH 6.5, 37°C, acceptor substrate 1,2-propanediol) [Marinobacter adhaerens]; 17 µmol/min/mg (substrate 2-O-(alpha-D-glucopyranosyl)glycerol, pH 6.5, 37°C) [Marinobacter adhaerens]; 33 µmol/min/mg (pH 6.5, 37°C, acceptor substrate glycerol) [Marinobacter adhaerens]; 33 µmol/min/mg (purified recombinant wild-type enzyme, pH 6.5, 30°C) [Marinobacter adhaerens]; 45.2 µmol/min/mg (purified recombinant enzyme, pH 6.5, 37°C, synthetic activity) [Marinobacter adhaerens]
Function: evolution (the enzyme belongs to the glycoside hydrolase GH13_18 family, simplified phylogenetic tree) [Marinobacter adhaerens]; metabolism (the enzyme specificity provides additional insights into bacterial metabolic routes, describing a phosphorolytic route for glucosylglycerol in a glucosylglycerol-producing organism) [Marinobacter adhaerens]; homology structure modeling using the crystal structure from the Bifidobacterium adolescentis sucrose phosphorylase (PDB IDs 1R7A, 2GDU, 2GDV) as template, docking study and enzyme-substrate interactions analysis, overview. Tyr194 and Gln336 each seemingly form a hydrogen bond with a hydroxyl group of glycerol, while Ala333 is situated at a suitable location for hydrophobic interaction with atom C1' [Marinobacter adhaerens]
Variants: A333D (site-directed mutagenesis) [Marinobacter adhaerens]; Q336A (site-directed mutagenesis) [Marinobacter adhaerens]; Q336A (2.6% residual activity) [Marinobacter adhaerens]; Y194A (2.7% residual activity) [Marinobacter adhaerens]; Y196A (site-directed mutagenesis) [Marinobacter adhaerens]
Subunits: x * 55900, about, sequence calculation [Marinobacter adhaerens]
pH optimum: 6.5 [Marinobacter adhaerens]
pH range: 4.5-7.5 (over 20% of maximal activity within this range, profile overview) [Marinobacter adhaerens]
Temperature optimum: 37 °C [Marinobacter adhaerens]
Temperature range: 25-50 °C (over 60% of maximal activity within this range) [Marinobacter adhaerens]
Thermal stability: 45 °C (10 min, no loss of activity) [Marinobacter adhaerens]; 50 °C (10 min, 46% residual activity) [Marinobacter adhaerens]
Crystal structure: homology modeling of structure. Residues Tyr194 and Gln336 each form a hydrogen bond with a hydroxyl group of glycerol, while Ala333 is situated at a suitable location for hydrophobic interaction with atom C1 [Marinobacter adhaerens]
Cloning: expression in Escherichia coli [Marinobacter adhaerens]; gene gtfA, sequence comparisons and phylogenetic tree, recombinant expression of C-terminally His6-tagged wild-type and mutant enzymes in Escherichia coli strain BL21(DE3) [Marinobacter adhaerens]
Purification: ecombinant His6-tagged wild-type and mutant enzymes from Escherichia coli strain BL21(DE3) by nickel affinity chromatography and ultrafiltration [Marinobacter adhaerens]
Application: synthesis (glucosylglycerol phosphorylase might be an attractive biocatalyst for the production of the osmolyte glucosylglycerol, which is currently produced on industrial scale by exploiting a side activity of the closely related sucrose phosphorylase) [Marinobacter adhaerens]
Names used: 2-O-alpha-D-glucopyranosylglycerol:phosphate alpha-D-glucosyltransferase [Marinobacter adhaerens]; 2-O-alpha-D-glucosylglycerol phosphorylase (retaining) [Marinobacter adhaerens]; GGoP [Marinobacter adhaerens]; glucosylglycerol phosphorylase [Marinobacter adhaerens]; GtfA [Marinobacter adhaerens]; MaGGoP [Marinobacter adhaerens]